Caspase 7 complex
Type: complex
Organism: Homo sapiens
Identifier: SIGNOR-C232
Members: CASP7

Targets:
Caspase 7 complex (complex) down-regulates PARP1 by cleavage. PMID 11058599